EC 1.4.1.3: glutamate dehydrogenase [NAD(P)(+)]

Other names: glutamic dehydrogenase
Class: Oxidoreductases (EC 1.-.-.-) > Acting on the CH-NH2 group of donors (EC 1.4.-.-) > With NAD(+) or NADP(+) as acceptor (EC 1.4.1.-)
Reaction catalysed:
- L-glutamate + NAD(+) + H2O = 2-oxoglutarate + NH4(+) + NADH + H(+)
- L-glutamate + NADP(+) + H2O = 2-oxoglutarate + NH4(+) + NADPH + H(+)
Rhea reactions: L-glutamate + NADP(+) + H2O = 2-oxoglutarate + NH4(+) + NADPH + H(+) (RHEA:11612); L-glutamate + NAD(+) + H2O = 2-oxoglutarate + NH4(+) + NADH + H(+) (RHEA:15133)

Swiss-Prot proteins (43 in 36 organisms):
- Aeropyrum pernix (strain ATCC 700893 / DSM 11879 / JCM 9820 / NBRC 100138 / K1): gdhA (Q9YC65)
- Arabidopsis thaliana (Mouse-ear cress): GDH1 (Q43314), GDH2 (Q38946), GSH3 (Q9S7A0)
- Bacteroides thetaiotaomicron (strain ATCC 29148 / DSM 2079 / JCM 5827 / CCUG 10774 / NCTC 10582 / VPI-5482 / E50): gdhA (P94598)
- Bos taurus (Bovine): GLUD1 (P00366)
- Chaenocephalus aceratus (Blackfin icefish) (Chaenichthys aceratus): glud1 (P82264)
- Dictyostelium discoideum (Social amoeba): gluD (Q54KB7)
- Drosophila melanogaster (Fruit fly): Gdh (P54385)
- Electrophorus electricus (Electric eel) (Gymnotus electricus): P28270
- Gallus gallus (Chicken): GLUD1 (P00368)
- Gorilla gorilla gorilla (Western lowland gorilla): GLUD2 (Q64I01)
- Homo sapiens (Human): GLUD1 (P00367), GLUD2 (P49448)
- Hylobates lar (Lar gibbon) (White-handed gibbon): GLUD2 (Q64HZ9)
- Mus musculus (Mouse): Glud1 (P26443)
- Nicotiana plumbaginifolia (Leadwort-leaved tobacco) (Tex-Mex tobacco): GDHA (O04937), GDHB (Q9LEC8)
- Oryza sativa subsp. indica (Rice): GDH1 (A2XMV1), GDH2 (A2XW22)
- Oryza sativa subsp. japonica (Rice): GDH1 (Q852M0), GDH2 (Q33E23), GDH3 (Q6H3Y7)
- Pan troglodytes (Chimpanzee): GLUD2 (Q64HZ8)
- Pongo pygmaeus (Bornean orangutan): GLUD2 (Q64I00)
- Pyrococcus abyssi (strain GE5 / Orsay): gdhA (Q47950)
- Pyrococcus endeavori: gdhA (Q47951)
- Pyrococcus furiosus (strain ATCC 43587 / DSM 3638 / JCM 8422 / Vc1): gdhA (P80319)
- Pyrococcus horikoshii: gdhA (P0CL72)
- Pyrococcus horikoshii (strain ATCC 700860 / DSM 12428 / JCM 9974 / NBRC 100139 / OT-3): gdhA (P0CL73)
- Pyrococcus woesei: gdhA (Q09115)
- Rattus norvegicus (Rat): Glud1 (P10860)
- Saccharolobus solfataricus (strain ATCC 35092 / DSM 1617 / JCM 11322 / P2) (Sulfolobus solfataricus): gdhA-2 (P80053)
- Sinorhizobium fredii (strain NBRC 101917 / NGR234): NGR_a01340 (Q53199)
- Solanum lycopersicum (Tomato) (Lycopersicon esculentum): GDH1 (P93541)
- Sus scrofa (Pig): GLUD1 (P42174)
- Thermococcus kodakarensis (strain ATCC BAA-918 / JCM 12380 / KOD1) (Pyrococcus kodakaraensis (strain KOD1)): gdhA (O59650)
- Thermococcus litoralis (strain ATCC 51850 / DSM 5473 / JCM 8560 / NS-C): gdhA (Q56304)
- Thermococcus profundus: gdhA (O74024)
- Thermotoga maritima (strain ATCC 43589 / DSM 3109 / JCM 10099 / NBRC 100826 / MSB8): gdhA (P96110)
- Vitis vinifera (Grape): GDH (P52596)
- Xylanibacter ruminicola (Prevotella ruminicola): gdhA (P95544)
- Zea mays (Maize): GDH1 (Q43260)
